TRIM33: pathway-derived functional interactions
Reactome functional interaction network. Organism: Homo sapiens.

TRIM33 acts on [catalysis, shared input] RPS27A, UBA52, UBB, UBC.
TRIM33 acts on and is inhibited (-) by [activation, inhibition] NANOG, POU5F1, SOX2.
TRIM33 is acted on by [expression control] E2F1.
TRIM33 is functionally linked, without direction, to [same complex, shared input] CTNNB1, EOMES, FOXH1, SMAD2, SMAD3, SMAD4, TBPL2.